EC 3.5.1.136: N,N'-diacetylchitobiose non-reducing end deacetylase (BRENDA)
Reaction: N,N'-diacetylchitobiose + H2O = beta-D-glucosaminyl-(1->4)-N-acetyl-D-glucosamine + acetate
Class: Hydrolases > Acting on carbon-nitrogen bonds, other than peptide bonds > In linear amides
Synonyms: CDA, diacetylchitobiose deacetylase, PH0499, Tk-Dac, N,N'-diacetylchitobiose deacetylase, Dac, NAc2 deacetylase
MetaCyc pathways: chitin degradation I (archaea)

Protein:
- dac (Q6F4N1); Thermococcus kodakarensis [Tanaka 2004]
- PF0354 (Q8U3V1); Pyrococcus furiosus, Pyrococcus furiosus ATCC 700860, Pyrococcus furiosus ATCC 43587 [Jiang 2018, Nakamura 2015, Mine 2014]
- PH0499 (O58235); Pyrococcus horikoshii, Pyrococcus horikoshii ATCC 700860 [Jiang 2019, Mine 2014, Mine 2012, Liu 2006]

Natural substrates and products:
- N,N'-diacetylchitobiose + H2O -> beta-D-glucosaminyl-(1->4)-N-acetyl-D-glucosamine + acetate; Pyrococcus horikoshii, Pyrococcus horikoshii DSM 12428, Pyrococcus horikoshii NBRC 100139, Pyrococcus horikoshii JCM 9974, Pyrococcus horikoshii ATCC 700860, Pyrococcus horikoshii OT-3, Pyrococcus furiosus, Pyrococcus furiosus ATCC 43587 [Jiang 2019, Mine 2014, Mine 2012]
- N,N'-diacetylchitobiose + H2O -> beta-D-glucosaminyl-(1->4)-N-acetyl-D-glucosamine + acetate (chitin degradation pathway in hyperthermophilic archaea); Pyrococcus horikoshii, Pyrococcus horikoshii ATCC 700860 [Liu 2006]
- N,N'-diacetylchitobiose + H2O -> beta-D-glucosaminyl-(1->4)-N-acetyl-D-glucosamine + acetate (the enzyme is involved in the chitin catabolic pathway); Thermococcus kodakarensis [Tanaka 2004]

Substrates and products:
- N,N'-diacetylchitobiose + H2O -> beta-D-glucosaminyl-(1->4)-N-acetyl-D-glucosamine + acetate; Thermococcus kodakarensis, Pyrococcus horikoshii, Pyrococcus horikoshii ATCC 700860 [Tanaka 2004, Liu 2006]
- N-acetyl-beta-D-glucosaminyl-(1->4)-N-acetyl-beta-D-glucosaminyl-(1->4)-N-acetyl-beta-D-glucosaminyl-(1->4)-N-acetyl-beta-D-glucosaminyl-(1->4)-N-acetyl-D-glucosamine + H2O -> beta-D-glucosaminyl-(1->4)-N-acetyl-beta-D-glucosaminyl-(1->4)-N-acetyl-beta-D-glucosaminyl-(1->4)-N-acetyl-beta-D-glucosaminyl-(1->4)-N-acetyl-D-glucosamine + acetate; Thermococcus kodakarensis [Tanaka 2004]
- N-acetyl-beta-D-glucosaminyl-(1->4)-N-acetyl-beta-D-glucosaminyl-(1->4)-N-acetyl-beta-D-glucosaminyl-(1->4)-N-acetyl-D-glucosamine + H2O -> beta-D-glucosaminyl-(1->4)-N-acetyl-beta-D-glucosaminyl-(1->4)-N-acetyl-beta-D-glucosaminyl-(1->4)-N-acetyl-D-glucosamine + acetate; Thermococcus kodakarensis [Tanaka 2004]
- N-acetyl-beta-D-glucosaminyl-(1->4)-N-acetyl-beta-D-glucosaminyl-(1->4)-N-acetyl-D-glucosamine + H2O -> beta-D-glucosaminyl-(1->4)-N-acetyl-beta-D-glucosaminyl-(1->4)-N-acetyl-D-glucosamine + acetate; Thermococcus kodakarensis [Tanaka 2004]
- N-acetyl-D-glucosamine + H2O -> beta-D-glucosamine + acetate; Pyrococcus furiosus, Pyrococcus furiosus ATCC 700860, Thermococcus kodakarensis [Jiang 2018, Tanaka 2004]

Metals and ions:
- Zn2+ (the catalytic Zn2+ is situated at the end of the intermolecular cleft (which is formed by two polypeptides in the trimeric assembly) is coordinated by three side chain ligands from His44, Asp47, and His155, and by a phosphate ion derived from the crystallization reservoir solution); Pyrococcus horikoshii [Mine 2014]

KM:
- 127 mM for N-acetyl-D-glucosamine (pH 8.0, 70°C); Thermococcus kodakarensis [Tanaka 2004]
- 31.8 mM for N,N'-diacetylchitobiose (pH 8.0, 70°C); Thermococcus kodakarensis [Tanaka 2004]
- 5.19 mM for N,N'-diacetylchitobiose (pH 8.0, 40°C, mutant enzyme R157T); Pyrococcus horikoshii [Jiang 2019]
- 7.04 mM for N,N'-diacetylchitobiose (pH 8.0, 40°C, wild-type enzyme); Pyrococcus horikoshii [Jiang 2019]
- 98 mM for N-acetyl-beta-D-glucosaminyl-(1->4)-N-acetyl-beta-D-glucosaminyl-(1->4)-N-acetyl-D-glucosamine (pH 8.0, 70°C); Thermococcus kodakarensis [Tanaka 2004]

kcat/KM:
- 0.0684 mM-1 s-1 for N-acetyl-beta-D-glucosaminyl-(1->4)-N-acetyl-beta-D-glucosaminyl-(1->4)-N-acetyl-D-glucosamine (pH 8.0, 70°C); Thermococcus kodakarensis [Tanaka 2004]
- 0.529 mM-1 s-1 for N-acetyl-D-glucosamine (pH 8.0, 70°C); Thermococcus kodakarensis [Tanaka 2004]
- 0.77 mM-1 s-1 for N,N'-diacetylchitobiose (pH 8.0, 70°C); Thermococcus kodakarensis [Tanaka 2004]

Expression:
- up-regulated (expression is not observed under basal culture condition. It is induced by the addition of GlcNAc2. GlcNAc, lactose, cellobiose, maltose or GlcN can not act as an inducer); Thermococcus kodakarensis [Tanaka 2004]

Localisation:
- cytosol; Thermococcus kodakarensis [Tanaka 2004]

Variants:
- D46A (complete loss of activity); Pyrococcus horikoshii [Mine 2014]
- H264A (complete loss of activity); Pyrococcus horikoshii [Mine 2014]
- R157T (mutant enzyme exhibits much higher specific activity and catalytic efficiency as compared to wild-type enzyme); Pyrococcus horikoshii [Jiang 2019]

Subunits:
- x * 31600, SDS-PAGE; Pyrococcus horikoshii [Liu 2006]
- hexamer (composed of two trimers); Pyrococcus horikoshii, Pyrococcus furiosus [Mine 2014]
- homohexamer; Pyrococcus horikoshii [Mine 2012]
- homohexamer (6 * 30000, SDS-PAGE); Thermococcus kodakarensis [Tanaka 2004]

Molecular weight:
- 160000 Da (gel filtration); Thermococcus kodakarensis [Tanaka 2004]
- 174000 Da (gel filtration); Pyrococcus horikoshii [Mine 2012]

pH optimum:
- 8 (assay at); Pyrococcus horikoshii [Jiang 2019]
- 8.5; Thermococcus kodakarensis [Tanaka 2004]

Temperature optimum:
- 40 °C (assay at); Pyrococcus horikoshii [Jiang 2019]
- 75 °C; Thermococcus kodakarensis [Tanaka 2004]

Temperature range:
- 37-100 °C (37°C: about 20% of maximal activity, 100°C: about 20% of maximal activity); Thermococcus kodakarensis [Tanaka 2004]

Thermal stability:
- 85 °C (thermostable up to); Pyrococcus horikoshii, Pyrococcus furiosus [Mine 2014]

Crystal structure:
- hanging-drop vapor-diffusion method, the crystal structure is determined at resolutions of 2.0 A; Pyrococcus horikoshii [Mine 2014]
- hanging-drop vapour diffusion method, native enzyme and its selenomethionine derivative are crystallized and analyzed in the presence and absence of cadmium ion; Pyrococcus furiosus [Nakamura 2015]
- the crystal structure is determined at resolutions of 1.54 A; Pyrococcus furiosus [Mine 2014]

Cloning:
- amplified by polymerase chain reaction, cloned into expression vector pET15b, and expressed in E. coli BL21-codonPlus (DE3)-RIL; Pyrococcus horikoshii [Liu 2006]
- expression in Bacillus subtilis; Pyrococcus horikoshii [Jiang 2019]
- expression in Bacillus subtilis WB600 is better than expression in Escherichia coli BL21(DE3); Pyrococcus furiosus [Jiang 2018]
- expression in Escherichia coli; Thermococcus kodakarensis [Tanaka 2004]
- no expression in the soluble fraction of Escherichia coli harboring the expression plasmid. Insertion of the target genes into the chromosome of Escherichia coli yields the soluble recombinant protein; Pyrococcus horikoshii, Pyrococcus furiosus [Mine 2014]
- overexpressed as inclusion bodies in Escherichia coli Rosetta (DE3) pLys and successfully refolded in vitro; Pyrococcus horikoshii [Mine 2012]

Purification:
- partial; Thermococcus kodakarensis [Tanaka 2004]

Application:
- synthesis (a whole-cell biocatalytic process for the environment-friendly synthesis of glucosamine is developed. Biotechnological production of GlcN in Bacillus subtilis is more environmentally friendly than the traditional multistep chemical synthesis approach. It has great a potential for large-scale production of GlcN in an environment-friendly manner); Pyrococcus furiosus [Jiang 2018]
- synthesis (production of chitosan oligosaccharides and monosaccharides); Pyrococcus horikoshii [Jiang 2019]

Names used:
- Dac; Pyrococcus horikoshii, Pyrococcus furiosus [Mine 2014]
- diacetylchitobiose deacetylase; Pyrococcus horikoshii [Mine 2012, Liu 2006]
- N,N'-diacetylchitobiose deacetylase; Pyrococcus furiosus [Nakamura 2015]
- NAc2 deacetylase; Thermococcus kodakarensis [Tanaka 2004]
- PH0499; Pyrococcus horikoshii, Pyrococcus furiosus [Jiang 2019, Jiang 2018, Mine 2012, Liu 2006]
- Tk-Dac; Thermococcus kodakarensis [Tanaka 2004]

References:
[Jiang 2019] Jiang, Z.; Niu, T.; Lv, X.; Liu, Y.; Li, J.; Lu, W.; Du, G.; Chen, J.; Liu, L. Secretory expression fine-tuning and directed evolution of diacetylchitobiose deacetylase by Bacillus subtilis (2019), Appl. Environ. Microbiol., 85, e01076-19 .
[Jiang 2018] Jiang, Z.; Lv, X.; Liu, Y.; Shin, H.D.; Li, J.; Du, G.; Liu, L. Biocatalytic production of glucosamine from N-acetylglucosamine by diacetylchitobiose deacetylase (2018), J. Microbiol. Biotechnol., 28, 1850-1858 .
[Nakamura 2015] Nakamura, T.; Niiyama, M.; Hashimoto, W.; Ida, K.; Abe, M.; Morita, J.; Uegaki, K. Multiple crystal forms of N,N'-diacetylchitobiose deacetylase from Pyrococcus furiosus (2015), Acta Crystallogr. Sect. F, 71, 657-662 .
[Mine 2014] Mine, S.; Niiyama, M.; Hashimoto, W.; Ikegami, T.; Koma, D.; Ohmoto, T.; Fukuda, Y.; Inoue, T.; Abe, Y.; Ueda, T.; Morita, J.; Uegaki, K.; Nakamura, T. Expression from engineered Escherichia coli chromosome and crystallographic study of archaeal N,N-diacetylchitobiose deacetylase (2014), FEBS J., 281, 2584-2596 .
[Tanaka 2004] Tanaka, T.; Fukui, T.; Fujiwara, S.; Atomi, H.; Imanaka, T. Concerted action of diacetylchitobiose deacetylase and exo-beta-D-glucosaminidase in a novel chitinolytic pathway in the hyperthermophilic archaeon Thermococcus kodakaraensis KOD1 (2004), J. Biol. Chem., 279, 30021-30027 .
[Mine 2012] Mine, S.; Ikegami, T.; Kawasaki, K.; Nakamura, T.; Uegaki, K. Expression, refolding, and purification of active diacetylchitobiose deacetylase from Pyrococcus horikoshii (2012), Protein Expr. Purif., 84, 265-269 .
[Liu 2006] Liu, B.; Ni, J.; Shen, Y. Cloning, expression and biochemical characterization of a novel diacetylchitobiose deacetylase from the hyperthermophilic archaeon Pyrococcus horikoshii (2006), Wei Sheng Wu Xue Bao, 46, 255-258 .